# GTP:3-phospho-D-glycerate 1-phosphotransferase
KEGG reaction R01517

## Equation
GTP + 3-Phospho-D-glycerate <=> GDP + 3-Phospho-D-glyceroyl phosphate

## Compounds
* GDP (C00035, C10H15N5O11P2)
* GTP (C00044, C10H16N5O14P3)
* 3-Phospho-D-glycerate (C00197, C3H7O7P)
* 3-Phospho-D-glyceroyl phosphate (C00236, C3H8O10P2)

## Substrate-product pairs
* GDP / GTP (RC00002)
* 3-Phospho-D-glycerate / 3-Phospho-D-glyceroyl phosphate (RC00043)

## Enzymes
* phosphoglycerate kinase (GTP) (EC 2.7.2.10)

## Cross-references
* RHEA: 23335
